A KEGG ortholog group

Pathways:
Mitophagy - animal (map04137)
Autophagy - animal (map04140)
Phagosome (map04145)
Ferroptosis (map04216)
Apelin signaling pathway (map04371)
NOD-like receptor signaling pathway (map04621)
Amyotrophic lateral sclerosis (map05014)
Pathways of neurodegeneration - multiple diseases (map05022)
Shigellosis (map05131)
Kaposi sarcoma-associated herpesvirus infection (map05167)

Functional classification:
KEGG Orthology (KO) > Brite Hierarchies > Protein families: genetic information processing > Membrane trafficking
KEGG Orthology (KO) > Brite Hierarchies > Protein families: genetic information processing > Mitochondrial biogenesis
KEGG Orthology (KO) > Brite Hierarchies > Protein families: signaling and cellular processes > Cytoskeleton proteins
Membrane trafficking > Autophagy > Mitophagy > Other mitophagy associated  proteins
Mitochondrial biogenesis > Mitochondrial quality control factors > Mitophagy factors > Other mitophagy factors
Cytoskeleton proteins > Eukaryotic cytoskeleton proteins > Microtubules > Tubulin-binding proteins > Microtubule-associated proteins (MAPs)

The ortholog described above: microtubule-associated protein 1 light chain
KEGG ortholog K10435
Symbol: MAP1LC

Genes in model organisms:
Homo sapiens (human): MAP1LC3BP1, MAP1LC3C, MAP1LC3B2, MAP1LC3B, MAP1LC3A
Mus musculus (house mouse): Map1lc3a, Map1lc3b
Caenorhabditis elegans (nematode): lgg-2
Rattus norvegicus (rat): Map1lc3a, Map1lc3b
Danio rerio (zebrafish): map1lc3b, map1lc3c, map1lc3a

References:
Weidberg H et al. LC3 and GATE-16/GABARAP subfamilies are both essential yet act differently in autophagosome biogenesis. EMBO J 29:1792-802 (2010) doi:10.1038/emboj.2010.74
He H et al. Post-translational modifications of three members of the human MAP1LC3 family and detection of a novel type of modification for MAP1LC3B. J Biol Chem 278:29278-87 (2003) doi:10.1074/jbc.M303800200
